Valine, leucine and isoleucine degradation; rn00410 beta-Alanine metabolism; rn00640 Propanoate metabolism in Acinetobacter baumannii ATCC 19606 = CIP 70.34 = JCM 6841
Subsystem of Curated model of A. baumannii ATCC 19606 (BioModels MODEL2406250008), a genome-scale metabolic model of Acinetobacter baumannii ATCC 19606 = CIP 70.34 = JCM 6841. It holds 1 reaction and 2 genes.

1. 3-Hydroxypropanonyl-CoA hydrolase (R03158), EC 3.1.2.4
   3-Hydroxypropionyl-CoA + H2O -> 3-Hydroxypropanoate + CoA  (cytoplasm)
   Genes: PROKKA_00996 or PROKKA_03089

Genes: PROKKA_00996, PROKKA_03089